An enzyme

Reaction:
- zeaxanthin + 4 reduced ferredoxin [iron-sulfur] cluster + 4 H+ + 2 O2 = violaxanthin + 4 oxidized ferredoxin [iron-sulfur] cluster + 2 H2O (overall reaction)
- (1a) zeaxanthin + 2 reduced ferredoxin [iron-sulfur] cluster + 2 H+ + O2 = antheraxanthin + 2 oxidized ferredoxin [iron-sulfur] cluster + H2O
- (1b) antheraxanthin + 2 reduced ferredoxin [iron-sulfur] cluster + 2 H+ + O2 = violaxanthin + 2 oxidized ferredoxin [iron-sulfur] cluster + H2O

Reactions in KEGG:
- Zeaxanthin + 4 Reduced ferredoxin + 4 H+ + 2 Oxygen <=> Violaxanthin + 4 Oxidized ferredoxin + 2 H2O (R10070)
- Zeaxanthin + 2 Reduced ferredoxin + 2 H+ + Oxygen <=> Antheraxanthin + 2 Oxidized ferredoxin + H2O (R06946)
- Antheraxanthin + 2 Reduced ferredoxin + 2 H+ + Oxygen <=> Violaxanthin + 2 Oxidized ferredoxin + H2O (R06947)

Substrates:
- zeaxanthin; reduced ferredoxin [iron-sulfur] cluster; H+; O2; antheraxanthin

Products:
- violaxanthin; oxidized ferredoxin [iron-sulfur] cluster; H2O; antheraxanthin

Pathways:
- Carotenoid biosynthesis (map00906)
- Metabolic pathways (map01100)
- Biosynthesis of secondary metabolites (map01110)

This enzyme is zeaxanthin epoxidase.
EC 1.14.15.21
Class: Oxidoreductases > Acting on paired donors, with incorporation or reduction of molecular oxygen > With reduced iron-sulfur protein as one donor, and incorporation of one atom of oxygen into the other donor
Systematic name: zeaxanthin,reduced ferredoxin:oxygen oxidoreductase
Also called: Zea-epoxidase

Comment:
- A flavoprotein (FAD) that is active under conditions of low light. Along with EC 1.23.5.1, violaxanthin de-epoxidase, this enzyme forms part of the xanthophyll (or violaxanthin) cycle, which is involved in protecting the plant against damage by excess light. It will also epoxidize lutein in some higher-plant species.

Orthologs:
- zeaxanthin epoxidase (ZEP, ABA1, K09838): Arabidopsis ABA1

History:
- EC 1.14.15.21 created 2005 as EC 1.14.13.90, transferred 2016 to EC 1.14.15.21

References:
- Buch K et al. FAD is a further essential cofactor of the NAD(P)H and O2-dependent zeaxanthin-epoxidase. FEBS Lett 376:45-8 (1995) PMID:8521963
- Bugos RC et al. Xanthophyll cycle enzymes are members of the lipocalin family, the first identified from plants. J Biol Chem 273:15321-4 (1998) PMID:9624110
- Thompson AJ et al. Abscisic acid biosynthesis in tomato: regulation of zeaxanthin epoxidase and 9-cis-epoxycarotenoid dioxygenase mRNAs by light/dark cycles, water stress and abscisic acid. Plant Mol Biol 42:833-45 (2000) PMID:10890531
- Hieber AD et al. Plant lipocalins: violaxanthin de-epoxidase and zeaxanthin epoxidase. Biochim Biophys Acta 1482:84-91 (2000) PMID:11058750
- Frommolt R et al. The de-epoxidase and epoxidase reactions of Mantoniella squamata (Prasinophyceae) exhibit different substrate-specific reaction kinetics compared to spinach. Planta 213:446-56 (2001) PMID:11506368
- Frommolt R et al. Erratum Report. The de-epoxidase and epoxidase reactions of Mantoniella squamata (Prasinophyceae) exhibit different substrate-specific reaction kinetics compared to spinach. Planta 213:492 (2001)
- Matsubara S et al. Occurrence of the lutein-epoxide cycle in mistletoes of the Loranthaceae and Viscaceae. Planta 217:868-79 (2003) PMID:12844265
